Repurposing Small Molecules to Target PPARG as New Therapies for Peripheral Nerve Injuries
Repurposing Small Molecules to Target PPAR-γ as New Therapies for Peripheral Nerve Injuries. Melissa L. D. Rayner, et al. Biomolecules. 2021 Sep;11(9):1301. PMC8465622, F2

PPAR-γ receptor and its effect on downstream pathways that are potential targets for drug agents. Including the Rho/ROCK inhibitory pathway which when blocked stops growth-cone collapse and encourages neurite outgrowth. Proliferator-activated receptor gamma (PPAR-γ), Src homology region 2–containing protein tyrosine phosphatase-2 (SHP-2), Ras homolog family member A (RhoA), guanosin-5′-triphosphate (GTP), phosphatidylinositol 4-phosphate-5 kinase (PIP5K), protein kinase N (PKN), Rho-associated kinase (ROCK), myosin light chain (MLC), LIM kinase (LIMK) and collapsin response mediator protein 2 (CRMP2), phosphatase and tensin homolog (PTEN), inositol triphosphate (IP3), inositol biphosphate (IP2), serine/threonine protein kinase B (Akt) [].
